Methylesterified-homogalacturonan (cpd27519) in ModelSEED biochemistry

formula C19H24O17R2, charge -2; SMILES *[C@@H]1[C@H](O)[C@@H](O)[C@@H](O[C@@H]2[C@H](O)[C@@H](O)[C@@H](O[C@@H]3[C@H](O)[C@@H](O)[C@@H](*)O[C@@H]3C(=O)[O-])O[C@@H]2C(=O)OC)O[C@@H]1C(=O)[O-]

MetaCyc Methylesterified-homogalacturonan

Formed in:
- S-Adenosyl-L-methionine + 1-4-alpha-D-galacturonosyl <=> S-Adenosyl-homocysteine + Methylesterified-homogalacturonan (rxn23767, EC 2.1.1.-)
Consumed in:
- H2O + Methylesterified-homogalacturonan <=> H+ + Methanol + 1-4-alpha-D-galacturonosyl (rxn23769, EC 3.1.1.11)